Enzyme: LYN
Species: Rattus norvegicus
Database: iPTMnet
Note: the organism is that of the substrates

Substrates (phosphorylation sites) (2):
- Pag1 (phosphoprotein membrane anchor with glycosphingolipid microdomains 1): Y107 (UniProt); Y314 (UniProt); PMID 16920712, 10801129
- Syk (spleen associated tyrosine kinase): Y317 (UniProt); PMID 12077122
